Text mining of the figure suggests these Homo sapiens genes: LPL, GIP, GIPR, UCP1, TG

Caption: Mechanism of inulin in the dual-axis system. (GLP-1 secreted by intestinal L cells and GIP secreted by intestinal K cells bind to receptors on target cells, activating the Gs protein-adenylate cyclase-cAMP-PKA signaling pathway, thereby promoting insulin secretion from pancreatic β cells. Within adipocytes, GIP-1 enhances LPL-mediated triglyceride storage via this pathway. Furthermore, activation of GLP-1R in adipocytes triggers the TAK1-MKK4-JNK pathway to regulate adiponectin expression, while AMPK-mediated phosphorylation of PGC1α promotes PPARγ-dependent UCP1 expression and thermogenesis. AC, adenylate cyclase; AMPK, AMP-activated protein kinase; cAMP, cyclic adenosine monophosphate; Gs, G-protein stimulatory; JNK, c-Jun N-terminal kinase; LPL, lipoprotein lipase; MKK4, mitogen-activated protein kinase kinase 4; PGC1α, PPARγ coactivator-1α; PKA, protein kinase A; PPARγ, peroxisome proliferator-activated receptor gamma; TAK1, TGF-β-activated kinase 1; TG, triglyceride; UCP1, uncoupling protein 1.)
Paper: The gut–adipose/pancreas axis: a novel perspective on glycolipid metabolism dysregulation in MAFLD and T2DM pathogenesis. Jiahui Liang, et al. Front Endocrinol (Lausanne). 2025 Oct 31;16(NA). PMC12615203, F2
Pathway figure: Inulin in the dual-axis system
